phlorofucofuroeckol A
Mus musculus, Comparative Toxicogenomics Database, MeSH C064093

Interactions in context:
- phlorofucofuroeckol A inhibits the reaction [Lipopolysaccharides results in increased phosphorylation of AKT1 protein] (PMID 21963823)
- phlorofucofuroeckol A inhibits the reaction [Lipopolysaccharides results in increased secretion of IL1B protein] (PMID 21963823)
- phlorofucofuroeckol A inhibits the reaction [Lipopolysaccharides results in increased secretion of IL6 protein] (PMID 21963823)
- phlorofucofuroeckol A inhibits the reaction [Lipopolysaccharides results in increased phosphorylation of MAPK1 protein] (PMID 21963823)
- phlorofucofuroeckol A inhibits the reaction [Lipopolysaccharides results in increased phosphorylation of MAPK3 protein] (PMID 21963823)
- phlorofucofuroeckol A inhibits the reaction [Lipopolysaccharides results in increased expression of NOS2 mRNA] (PMID 21963823)
- phlorofucofuroeckol A inhibits the reaction [Lipopolysaccharides results in increased expression of PTGS2 mRNA] (PMID 21963823)
- phlorofucofuroeckol A inhibits the reaction [Lipopolysaccharides results in increased secretion of TNF protein] (PMID 21963823)
